Sodium-dependent vitamin C transporter 1
Class: transporter
Family: SLC23 family of ascorbic acid transporters
Genes: human SLC23A1; mouse Slc23a1; rat Slc23a1

Ligands:
1. phloretin (inhibitor, inhibition, non-selective; pKi 4.2; human; PMID 10331392)
2. [14C]ascorbic acid (binding, non-selective; human; PMID 11895172)

Rank order of potency: L-ascorbic acid > D-ascorbic acid > dehydroascorbic acid (Human)